N1-(2-aminophenyl)-N8-phenyloctanediamide
Homo sapiens, Comparative Toxicogenomics Database, MeSH C514580

N1-(2-aminophenyl)-N8-phenyloctanediamide results in increased expression of protein:
- BCL2, CDKN1A (PMID 17341627)

N1-(2-aminophenyl)-N8-phenyloctanediamide affects the expression of protein:
- TP53 (PMID 17341627)

Interactions in context:
- [N1-(2-aminophenyl)-N8-phenyloctanediamide co-treated with Tretinoin] results in increased expression of CDKN1A (PMID 17341627)
